Regulon: NrdR regulon
Organism: Acidothermus cellulolyticus 11B
Source: RegPrecise 3
Regulator type: Transcription factor
Regulation mode: repressor
Size: 2 genes in 1 operons
Method: comparative genomics reconstruction; positions are relative to the first gene's start codon
Biological process: Deoxyribonucleotide biosynthesis
Effector: Deoxyribonucleotides
Regulator family: NrdR
Regulator locus tag: Acel_1477
Regulog: NrdR - Frankineae/Propionibacterineae/Pseudonocardiaceae

Regulated operons:
- nrdR-nrdJ. Site: CCCCAACATGTAGTAG at -122 (score 4.9). Genes: nrdR (Acel_1477): Ribonucleotide reductase transcriptional regulator NrdR; nrdJ (Acel_1476): Ribonucleotide reductase of class II (coenzyme B12-dependent) (EC 1.17.4.1) @ intein-containing.
